Regulated entity: TET1
Type: protein
Organism: Homo sapiens
Identifier: Q8NFU7
Protein name: Methylcytosine dioxygenase TET1

Curated causal relations that act on it:
MECP2 (Methyl-CpG-binding protein 2) up-regulates the activity of TET1 by binding.
  Evidence (PMID 28594324): MeCP2 and its partners, splicing factor Y-box binding protein 1 (YB-1) and methylcytosine dioxygenase 1 (Tet1), bind to BDNF chromatin in naı ̈ve but dissociate during conditioning Knockdown of MeCP2 shows it is instrumental for splicing and inhibits Tet1 and CTCF binding thereby negatively impacting DNA methylation and conditioning-dependent splicing regulation. Thus, mutations in MECP2 can have secondary effects on DNA methylation and alternative splicing.

OGT (UDP-N-acetylglucosamine--peptide N-acetylglucosaminyltransferase 110 kDa subunit) up-regulates the activity of TET1 by glycosylation.
  Evidence (PMID 23729667; Homo sapiens, HEK-293T cell): The DNA demethylation enzyme Tet1 interacts with Ogt and is O-GlcNAcylated. Tet1 protein stability is positively regulated by O-GlcNAcylation, and its repression function on targeting genes is dependent on Ogt.

hsa-miR-183-5p (microRNA) destabilizes TET1 by post transcriptional regulation.
  Evidence (PMID 37584255; Homo sapiens, HEK-293 cell): MiR-183-5p promotes renal cell carcinoma metastasis by targeting TET1